MED24
Organism: Homo sapiens
Identifier: O75448
Protein name: Mediator of RNA polymerase II transcription subunit 24

Regulation collected from pathway and interaction resources:
AR (Androgen receptor) regulates transcription of MED24 [HTRIdb; PMID 20610535]
STAT6 (Signal transducer and activator of transcription 6) regulates transcription of MED24 [PAZAR; PMID 21828071]
Binding partners, no direction known: CDK19 [HINT, SPIKE; PMID 32707033, 33961781, 17145710]; MED10 [HINT, SPIKE; PMID 14576168, 15175163, 17404243, 24882805, 33961781, 35271311, 17145710]; MED14 [HINT, IntAct, SPIKE; PMID 24882805, 33961781, 35271311, 17145710]; MED19 [HINT, SPIKE; PMID 14576168, 15175163, 33961781, 35271311, 17145710]; MED25 [HINT, IntAct; PMID 24882805, 25792360, 33961781, 35271311]; MED26 [HINT, SPIKE; PMID 15175163, 33961781, 17145710]; MED29 [HINT, SPIKE; PMID 15175163, 33961781, 35271311, 17145710]; MED9 [HINT, HPRD, SPIKE; PMID 14638676, 15175163, 33961781, 35271311, 17145710]; PPARG [HPRD, SPIKE; PMID 9653119, 16189514]; RXRA [HPRD, SPIKE; PMID 9653119, 16189514]

Intercellular roles and location: intracellular, transmembrane
NetPath pathways: Thymic stromal lymphopoietin (TSLP)